MNXR197630: reaction in the MetaNetX namespace

Reaction: UDP + 1-phenyl-3-(3-C-glucosyl-2,4,6-trihydroxyphenyl)propane-1,3-dione + H(+) = UDP-alpha-D-glucose + 1-phenyl-3-(2,4,6-trihydroxyphenyl)propane-1,3-dione
Mass and charge balanced.
Compounds:
- UDP (MNXM1102128; chebi:58223), C9H11N2O12P2, charge -3, SMILES O=C1C=CN([C@@H]2O[C@H](COP(=O)([O-])OP(=O)([O-])[O-])[C@@H](O)[C@H]2O)C(=O)N1
- 1-phenyl-3-(3-C-glucosyl-2,4,6-trihydroxyphenyl)propane-1,3-dione (MNXM1364790; seedM:cpd32097), C21H21O10, charge -1, SMILES O=C(C=C([O-])C1=CC=CC=C1)C1=C(O)C=C(O)C([C@@H]2O[C@H](CO)[C@@H](O)[C@H](O)[C@H]2O)=C1O
- H(+) (MNXM1; mnx:PROTON), H, charge 1, SMILES [H+]
- UDP-alpha-D-glucose (MNXM1364019; chebi:58885), C15H22N2O17P2, charge -2, SMILES O=C1C=CN([C@@H]2O[C@H](COP(=O)([O-])OP(=O)([O-])O[C@H]3O[C@H](CO)[C@@H](O)[C@H](O)[C@H]3O)[C@@H](O)[C@H]2O)C(=O)N1
- 1-phenyl-3-(2,4,6-trihydroxyphenyl)propane-1,3-dione (MNXM1364770; seedM:cpd31905), C15H11O5, charge -1, SMILES O=C(C=C([O-])C1=CC=CC=C1)C1=C(O)C=C(O)C=C1O

The same reaction in each source database:
- ModelSEED rxn46452: UDP-glucose + 1-phenyl-3-(2,4,6-trihydroxyphenyl)propane-1,3-dione = UDP + 1-phenyl-3-(3-C-glucosyl-2,4,6-trihydroxyphenyl)propane-1,3-dione
